Defective VWF binding to collagen type I

Organism: Homo sapiens
Source: Reactome R-HSA-9845622

Upon vascular injury, circulating von Willebrand factor (VWF) binds to exposed vascular collagen. This Reactome event shows defective binding of VWF to collagen type I caused by loss-of-function mutations in the A3 domain of VWF found in patients with von Willebrand disease (VWD) type 2M, which is characterized by defects in platelet adhesion and/or collagen binding with normal or subnormal VWF multimer distribution.
Evidence (PubMed): 25051961, 20345715, 34758185, 19687512

Part of: Defects of platelet adhesion to exposed collagen

Steps:

(1) VWF variant does not bind to collagen type I
Failed reaction: it does not take place, and no products form. Normal inputs: VWF A3 domain variant multimer + Collagen type I fibril
Location: extracellular region
Under normal physiological conditions, von Willebrand factor (VWF) circulates in plasma as a multimeric molecule in a folded, inactive form. VWF acts as a sensor of hydrodynamic shear forces in the bloodstream (Reininger AJ 2008; Mojzisch A & Brehm MA 2021). Upon vascular injury, subendothelial extracellular matrix components including collagen become exposed to the flowing blood (Bergmeier W & Hynes RO 2012). Circulating VWF binds to exposed vascular collagen (Colace TV & Diamond SL 2013). Structural and biochemical analyses have revealed that the binding site for collagen types I and III is located within the A3 domain of VWF (Lankhof H et al., 1996; Huizinga EG et al., 1997; Nishida N et al., 2003). Collagen types IV and VI interact with the A1 domain of VWF (Hoylaerts MF et al., 1997; Flood VH et al., 2015).
Loss-of-function mutations in the A1 and A3 domains of VWF are associated with von Willebrand disease (VWD) type 2M, which is characterized by defects in platelet adhesion and/or collagen binding with normal or subnormal VWF multimer distribution. Functional studies on VWD-associated missense mutations in the A3 domain of VWF showed a reduced binding of VWF S1783A, W1745C and H1786D variants to collagen type I and type III (Riddell AF et al., 2009; Flood VH et al., 2010; Shida Y etal., 2014). Similar results were reported for VWF L1733P (Shigekiyo T et al., 2020). Studies on the VWF S1731T variant demonstrated affected binding to collagen type I, but reported controversial results on binding to collagen type III (Ribba AS et al., 2001; Riddell AF et al., 2009; Flood VH et al., 2010; Shida Y et al., 2014; Maas D et al., 2022). Normal high molecular weight multimer formation and distribution was reported for all of the above-mentioned variants (Riddell AF et al., 2009; Flood VH et al., 2010; Shida Y et al., 2014). Further, kinetic studies on interactions of VWF variants (S1731T and H1786D) with collagen type III and VI using single-molecule force spectroscopy suggest that the A1 domain of VWF, which is essential for the interaction with collagen type IV and VI, can compensate a defective collagen binding caused by mutations in the A3 domain (Posch S et al., 2018).
This Reactome event shows defective binding of VWF to collagen type I caused by mutations in the A3 domain of VWF.
Where:
  VWF A3 domain variant multimer = any of VWF S1731T multimer, VWF S1783A multimer, VWF W1745C multimer, VWF H1786D multimer, VWF K1794E multimer, VWF S1731L multimer, VWF L1733P multimer
  VWF S1731T multimer = complex of 50 vWF S1731T
  VWF S1783A multimer = complex of 50 vWF S1783A
  VWF W1745C multimer = complex of 50 vWF W1745C
  VWF H1786D multimer = complex of 50 vWF H1786D
  VWF K1794E multimer = complex of 50 vWF K1794E
  VWF S1731L multimer = complex of 50 vWF S1731L
  VWF L1733P multimer = complex of 50 vWF L1733P
Evidence (PubMed): 8822592, 25051961, 23104847, 9164855, 9331419, 31605304, 20345715, 18786007, 34572000, 25662333, 11583318, 29604837, 12447349, 21937733, 34758185, 19687512

Participating genes (1): VWF